MIBiG BGC0002998: ilicicolinal, ilicicolinic acid A

Organism: Neonectria discophora SNB-CN63 (NCBI taxon 1053259)
Biosynthetic class: PKS, Type I (ketide length 4)
Locus: CAJVRK010000025.1, positions 3669610-3694100. Evidence linking the locus to the compound: Correlation of genomic and metabolomic data [doi:10.1038/s41598-022-22256-3]
Annotation: completeness unknown, quality high, entry retired (validation failed).

Compounds
- ilicicolinal: class Cyclic polyketide, Meroterpenoid; SMILES CC(C)=CCC\C(C)=C\CC\C(C)=C\CC1=C(O)C(C=O)=C(C)C(Cl)=C1O; structure evidence: MS/MS [doi:10.1038/s41598-022-22256-3]
- ilicicolinic acid A: class Cyclic polyketide, Meroterpenoid; SMILES CC(C)=CCC\C(C)=C\CC\C(C)=C\CC1=C(O)C(C(O)=O)=C(C)C(Cl)=C1O; structure evidence: MS/MS [doi:10.1038/s41598-022-22256-3]

Ilicolin H is a completely different metabolite

References: doi:10.1038/s41598-022-22256-3